References for The Mitochondrial ATP synthase Stress-responsive Protein (MASP) Family (TC 8.A.73)
============================================================

Zhang, X., S. Liu, and T. Takano. (2008). Overexpression of a mitochondrial ATP synthase small subunit gene (AtMtATP6) confers tolerance to several abiotic stresses in Saccharomyces cerevisiae and Arabidopsis thaliana. Biotechnol Lett 30: 1289-1294.